Coronary Stenosis
Organism: Homo sapiens
Source: DisGeNet, disease

Members (4):
- HRH2, MYH7, NPPA, PRKCE